Dihydroneopterin (cpd02961) in ModelSEED biochemistry

formula C9H13N5O4, charge 0, mass 255.0; SMILES N=c1[nH]c2c(c(=O)[nH]1)N=C([C@H](O)[C@H](O)CO)CN2; InChIKey YQIFAMYNGGOTFB-XINAWCOVSA-N

Synonyms: 2-AMINO-7,8-DIHYDRO-6-(1,2,3-TRIHYDROXYPROPYL)-4(1H)-PTERIDINONE; 2-Amino-4-hydroxy-6-(D-erythro-1,2,3-trihydroxypropyl)-7,8- dihydropteridine; 2-Amino-4-hydroxy-6-(D-erythro-1,2,3-trihydroxypropyl)-7,8-dihydropteridine; 2-amino-4-hydroxy-6-(D-erythro)-trihydroxypropyldihydropteridin; 2-amino-4-hydroxy-6-(D-erythro)-trihydroxypropyldihydropteridine; 2-amino-4-hydroxy-6-(D-erythro-1,2,3-trihydroxypropyl)-7,8-dihydropteridine; 2-amino-4-hydroxy-6-(erythro-1,2,3-trihydroxypropyl)dihydropteridine; 2-amino-6-[(1S,2R)-1,2,3-trihydroxypropyl]-7,8-dihydropteridin-4(3H)-one

KEGG C04874; MetaCyc DIHYDRO-NEO-PTERIN; ChEBI 17001; BiGG dhnpt

Formed in:
- 3 H2O + 7,8-Dihydroneopterin 3'-triphosphate => 3 Phosphate + 2 H+ + Dihydroneopterin (rxn03167, EC 3.1.3.1)
- H2O + Dihydroneopterin phosphate => Phosphate + Dihydroneopterin (rxn03168, EC 3.6.1.-)
- Dihydroneopterin [inside] <=> Dihydroneopterin [outside] (rxn09769)
- H2O + 7,8-dihydro-D-neopterin 2'-phosphate => Phosphate + Dihydroneopterin (rxn22817, EC 3.6.1.-)
- H2O + Dihydroneopterin monophosphate <=> Phosphate + H+ + Dihydroneopterin (rxn30013)
Consumed in:
- Dihydroneopterin <=> Glycolaldehyde + 6-hydroxymethyl dihydropterin (rxn02504, EC 4.1.2.25)
- Dihydroneopterin + A <=> Neopterin + AH2 (rxn06746)
- Dihydroneopterin <=> Glycolaldehyde + 2-amino-6-(hydroxymethyl)-7,8-dihydropteridin-4-ol (rxn12952)
- Dihydroneopterin <=> 7,8-dihydromonapterin (rxn21162, EC 5.1.99.8)
- Dihydroneopterin <=> Glycolaldehyde + 6-hydroxymethyl dihydropterin (rxn30011)
- O2 + Dihydroneopterin => Formate + H+ + Glycolaldehyde + 7,8-dihydroxanthopterin (rxn46886, EC 1.13.11.81)
- O2 + Dihydroneopterin => Formate + H+ + Glycolaldehyde + 7,8-dihydroxanthopterin (rxn52062)